N-formyl-isoleucine-1-((3-hexyl-4-oxo-2-oxetanyl)methyl)dodecyl ester
Homo sapiens, Comparative Toxicogenomics Database, MeSH C585831

Effects on cell and tissue processes:
- N-formyl-isoleucine-1-((3-hexyl-4-oxo-2-oxetanyl)methyl)dodecyl ester inhibits the reaction [[lipopolysaccharide, Escherichia coli O111 B4 affects endocannabinoid signaling pathway] which results in increased abundance of anandamide], in Lung, Macrophages, Cells, Cultured (PMID 26467187)
